Haao: innate immunity interactions
Curated in InnateDB. Organism: Mus musculus.

Tal1 interacts with Haao (physical association; Haao dna). chromatin immunoprecipitation assay, hematopoietic progenitor cell, hematopoietic cell line, PMID 19346495